Reaction: cohumulone + H2O = O2 + deoxycohumulone
Not balanced or not checked.

The same reaction in each source database:
- ModelSEED: O2 + deoxycohumulone = H2O + cohumulone

Names: RXN-7809.c

Source identifiers: ModelSEED rxn24456
MetaNetX MNXR177009
